Ubiquinone biosynthesis in Caenorhabditis elegans

Class: Cofactor biosynthesis

Member: NADPH-dependent 3-demethoxyubiquinone 3-hydroxylase, mitochondrial, gene clk-1, UniProt P48376, EC 1.14.13.253
  a 5-methoxy-2-methyl-3-(all-trans-polyprenyl)benzoquinone + NADH + O2 => a 3-demethylubiquinone + NAD(+) + H2O [RHEA:81211]
  Cofactors: Fe cation
  Location: Mitochondrion inner membrane; Peripheral membrane protein; Matrix side. Mitochondrion. Nucleus
  Function: Catalyzes the hydroxylation of the 5-methoxy-2-methyl-3-(all-trans-polyprenyl)benzoquinone at the C6 position and participates in the biosynthesis of ubiquinone. Catalyzes the reaction through a substrate-mediated reduction pathway, whereby NADH shuttles electrons to 5-methoxy-2-methyl-3-(all-trans-decaprenyl)benzoquinone, which then transfers the electrons to the two Fe(3+) centers. The binding of 5-methoxy-2-methyl-3-(all-trans-polyprenyl)benzoquinone (DMQn) mediates reduction of the diiron center by nicotinamide adenine dinucleotide (NADH) and initiates oxygen activation for subsequent DMQ hydroxylation (By similarity). Also has a structural role in the COQ enzyme complex, stabilizing other COQ polypeptides (By similarity). Involved in lifespan determination in a ubiquinone-independent manner (PubMed:25961505, PubMed:9020081). Plays a role in modulating mitochondrial stress responses, acting in the nucleus, perhaps via regulating gene expression, independent of its characterized mitochondrial function in ubiquinone biosynthesis (PubMed:25961505). Plays a role in modulating polyribosome formation (PubMed:30198021).
  Evidence for the pathway: by sequence model
Member: 4-hydroxybenzoate polyprenyltransferase, mitochondrial, gene coq-2, UniProt Q8I7J4, EC 2.5.1.39
  an all-trans-polyprenyl diphosphate + 4-hydroxybenzoate = a 4-hydroxy-3-(all-trans-polyprenyl)benzoate + diphosphate [RHEA:44504]
  Cofactors: Mg(2+)
  Location: Mitochondrion inner membrane; Multi-pass membrane protein; Matrix side
  Function: Catalyzes the prenylation of para-hydroxybenzoate (PHB) with an all-trans polyprenyl group. Mediates the second step in the final reaction sequence of coenzyme Q (CoQ) biosynthesis, which is the condensation of the polyisoprenoid side chain with PHB, generating the first membrane-bound Q intermediate.
  Evidence for the pathway: by sequence model
Member: Ubiquinone biosynthesis protein coq-4, mitochondrial, gene coq-4, UniProt P91428, EC 4.1.1.130
  a 4-hydroxy-3-methoxy-5-(all-trans-polyprenyl)benzoate + H(+) = a 2-methoxy-6-(all-trans-polyprenyl)phenol + CO2 [RHEA:81179]
  Cofactors: Zn(2+)
  Location: Mitochondrion inner membrane; Peripheral membrane protein; Matrix side
  Function: Lyase that catalyzes the C1-decarboxylation of 4-hydroxy-3-methoxy-5-(all-trans-polyprenyl)benzoic acid into 2-methoxy-6-(all-trans-polyprenyl)phenol during ubiquinone biosynthesis.
  Evidence for the pathway: by sequence model
Member: 2-methoxy-6-polyprenyl-1,4-benzoquinol methylase, mitochondrial, gene coq-5, UniProt P34666, EC 2.1.1.201
  a 2-methoxy-6-(all-trans-polyprenyl)benzene-1,4-diol + S-adenosyl-L-methionine = a 5-methoxy-2-methyl-3-(all-trans-polyprenyl)benzene-1,4-diol + S-adenosyl-L-homocysteine + H(+) [RHEA:28286]
  Location: Mitochondrion inner membrane; Peripheral membrane protein; Matrix side
  Function: Methyltransferase required for the conversion of 2-polyprenyl-6-methoxy-1,4-benzoquinol (DDMQH2) to 2-polyprenyl-3-methyl-6-methoxy-1,4-benzoquinol (DMQH2).
  Evidence for the pathway: by sequence model
Member: Ubiquinone biosynthesis monooxygenase COQ6, mitochondrial, gene coq-6, UniProt O01884, EC 1.14.15.45, 1.14.15.46
  a 4-hydroxy-3-(all-trans-polyprenyl)benzoate + 2 reduced [2Fe-2S]-[ferredoxin] + O2 + 2 H(+) = a 3,4-dihydroxy-5-(all-trans-polyprenyl)benzoate + 2 oxidized [2Fe-2S]-[ferredoxin] + H2O [RHEA:81195]
  a 2-methoxy-6-(all-trans-polyprenyl)phenol + 2 reduced [2Fe-2S]-[ferredoxin] + O2 + 2 H(+) = a 2-methoxy-6-(all-trans-polyprenyl)benzene-1,4-diol + 2 oxidized [2Fe-2S]-[ferredoxin] + H2O [RHEA:81183]
  Cofactors: FAD
  Location: Mitochondrion inner membrane; Peripheral membrane protein; Matrix side
  Evidence for the pathway: by sequence model
Member: Atypical kinase coq-8, mitochondrial, gene coq-8, UniProt Q18486, EC 2.7.-.-
  Location: Mitochondrion
  Function: Atypical kinase involved in the biosynthesis of coenzyme Q, also named ubiquinone, an essential lipid-soluble electron transporter for aerobic cellular respiration (By similarity). Its substrate specificity is still unclear: may act as a protein kinase that mediates phosphorylation of coq-3 (By similarity). According to other reports, acts as a small molecule kinase, possibly a lipid kinase that phosphorylates a prenyl lipid in the ubiquinone biosynthesis pathway, as suggested by its ability to bind coenzyme Q lipid intermediates (By similarity).
  Evidence for the pathway: by similarity
